Organism: Escherichia coli O45:K1 (strain S88 / ExPEC)

Member: Cytochrome c-552, gene nrfA (ECS88_4563), UniProt B7MJT8, EC 1.7.2.2
  6 Fe(III)-[cytochrome c] + NH4(+) + 2 H2O = 6 Fe(II)-[cytochrome c] + nitrite + 8 H(+) [RHEA:13089]
  Cofactors: Ca(2+), heme c
  Location: Periplasm
  Evidence for the pathway: by sequence model

Pathway: nitrate reduction (assimilation) (nitrogen metabolism) in Escherichia coli O45:K1 (strain S88 / ExPEC).
